Ortholog: syntaxin 12/13
KEGG ortholog K13813
Symbol: STX12, STX13

Pathways:
* Phagosome (map04145)

Functional classification:
* KEGG Orthology (KO) > Brite Hierarchies > Protein families: genetic information processing > Membrane trafficking
* KEGG Orthology (KO) > Brite Hierarchies > Protein families: signaling and cellular processes > Exosome
* Membrane trafficking > SNARE > Syntaxin (Qa) > Stx-Endo
* Exosome > Exosomal proteins > Exosomal proteins of haemopoietic cells  (B-cell, T-cell, DC-cell, reticulocyte, and mast cell)

Genes in model organisms:
* Homo sapiens (human): STX12
* Mus musculus (house mouse): Stx12
* Rattus norvegicus (rat): Stx12
* Danio rerio (zebrafish): stx12, stx12l

References:
* Zwilling D et al. Early endosomal SNAREs form a structurally conserved SNARE complex and fuse liposomes with multiple topologies. EMBO J 26:9-18 (2007) doi:10.1038/sj.emboj.7601467
